Relations of Homo sapiens SIGIRR in PhosphoSitePlus, through Pathway Commons

SIGIRR has its phosphorylation controlled by GSK3B [PMID 33400290].